Complex: SRCAP chromatin remodeling complex
Organism: Homo sapiens
Complex Portal accession: CPX-974
Also called: SRCAP-containing complex; ACTL6A:ACTR6:DMAP1:RUVBL1:RUVBL2:SWI2/SNF2-related CBP activator protein:VPS72:YEATS4:ZNHIT1 complex; SRCAP histone exchange complex

ATP-dependent chromatin remodeling complex that catalyzes the exchange of H2A/H2B for H2A.Z/H2B in nucleosomes, thus regulating transcription of a specific subset of genes. Whether VPS72 and ZNHIT1 are part of the core complex is unclear. The first study (PMID:16634648) to show the histone exchange activity were not able to identify these two proteins in the purified active complex, whereas a previous study (PMID:15647280) purified a complex that contained the two proteins, but showed no functional activity in the exchange assay. A recent study (PMID: 25176633) claimed that the SRCAP complex may also be involved in double strand DNA repair by homologous recombination. However, this was only demonstrated for the SRCAP protein, and not the complex.

Properties: SRCAP and ZNHIT1 depletion increased sensitivity of cells to DNA damage-inducing agents.

Gene Ontology: nucleosome (GO:0000786); histone binding (GO:0042393); chromatin remodeling (GO:0006338); histone chaperone activity (GO:0140713); regulation of transcription, DNA-templated (GO:0006355); ATPase-dependent chromatin remodeler activity (GO:0140658)

Components:
ZNHIT1 (Zinc finger HIT domain-containing protein 1, UniProt O43257)
YEATS4 (YEATS domain-containing protein 4, UniProt O95619)
ACTL6A (Actin-like protein 6A, UniProt O96019)
VPS72 (Vacuolar protein sorting-associated protein 72 homolog, UniProt Q15906)
SRCAP (Chromatin remodeling protein SRCAP, UniProt Q6ZRS2)
ACTR6 (Actin-related protein 6, UniProt Q9GZN1)
DMAP1 (DNA methyltransferase 1-associated protein 1, UniProt Q9NPF5)
RUVBL2 (RuvB-like 2, UniProt Q9Y230)
RUVBL1 (RuvB-like 1, UniProt Q9Y265)

Disease: Floating-Harbor syndrome (MONDO:0007621): Genetic developmental disorder characterized by facial dysmorphism, short stature with delayed bone age, and expressive language delay. The syndrome is associated with heterozygous mutations in exon 34 of the SRCAP gene (16p11.2), with two recurrent mutations (Arg2444* and Arg2435*).
EC: 3.6.4.12, 3.6.4
Rhea reactions: RHEA:13065
PDB structures: 2xsz
Evidence: biological system reconstruction evidence based on inference from background scientific knowledge used in manual assertion (ECO:0005547)
References: PMID 25176633, PMID 15647280, PMID 17101442, PMID 16634648